# Extracellular space
Organism: Homo sapiens
Source: UniProt location, location

Members (337):
1. ACAN, ADAMTS1, ADAMTS10, ADAMTS12, ADAMTS14, ADAMTS15, ADAMTS16, ADAMTS17, ADAMTS18, ADAMTS19, ADAMTS2, ADAMTS20, ADAMTS3, ADAMTS4, ADAMTS5, ADAMTS6, ADAMTS7, ADAMTS8, ADAMTS9, ADAMTSL1, ADAMTSL3, ADAMTSL4, ADAMTSL5, ADGRE5, AGRN, AMBN, AMBP, AMELX, AMELY, AMY2A, ANGPTL4, ANXA1, ANXA2, ANXA2P2, AOC1, APELA, APLN, APOE, ASPN, BCAN, BGN, BMP1, BMP4, BTC, BTD, C6orf15, CALR, CASP7, CCDC80, CCN2
2. CFI, CHAD, CHADL, CHI3L1, CILP, CILP2, CLCA1, CLIC3, CNMD, COCH, COL10A1, COL11A1, COL11A2, COL12A1, COL14A1, COL15A1, COL16A1, COL18A1, COL19A1, COL1A1, COL1A2, COL20A1, COL21A1, COL22A1, COL24A1, COL26A1, COL27A1, COL28A1, COL2A1, COL3A1, COL4A1, COL4A2, COL4A3, COL4A4, COL4A5, COL4A6, COL5A1, COL5A2, COL5A3, COL6A1, COL6A2, COL6A3, COL6A5, COL6A6, COL7A1, COL8A1, COL8A2, COL9A1, COL9A2, COL9A3
3. COMP, CPA6, CPN1, CPZ, CRTAC1, CRTAP, CSF1, CTHRC1, CTRB1, CTRB2, CTSB, CTSD, CTSL, DAG1, DCN, DMP1, DPT, DSPP, ECM1, ECM2, EFEMP1, EFEMP2, EGFL6, EGFL7, EGFLAM, ELN, EMID1, EMILIN1, EMILIN2, EMILIN3, ENAM, ENOX1, ENOX2, EPYC, EREG, EYS, F2, F8, FBLN1, FBLN2, FBLN5, FBLN7, FBN3, FGF6, FGFBP1, FGFBP2, FLRT2, FMOD, FN1, FREM1
4. FREM3, GFOD2, GGH, GPC2, GPC4, GPC5, GPC6, HAPLN1, HAPLN2, HAPLN3, HAPLN4, HBEGF, HMCN1, HMCN2, HPSE2, HSPG2, IGFALS, IMPG1, IMPG2, KAZALD1, KERA, KLK14, KNG1, KRT10, LAD1, LAMA1, LAMA2, LAMA3, LAMA4, LAMA5, LAMB1, LAMB2, LAMB3, LAMB4, LAMC1, LAMC2, LAMC3, LGALS1, LGALS3BP, LOX, LOXL1, LOXL2, LOXL3, LOXL4, LPL, LRRC17, LTBP1, LTBP2, LTBP3, LTBP4
5. LUM, LY86, LY96, MAMDC2, MATN1, MEPE, MFAP2, MFAP4, MFAP5, MMP1, MMP10, MMP11, MMP12, MMP13, MMP17, MMP19, MMP2, MMP20, MMP25, MMP26, MMP28, MMP3, MMP7, MMP8, MMP9, MMRN2, MUC16, MUSTN1, MYOC, NENF, NID1, NID2, NPNT, NTN3, NTN4, NYX, OGN, OLFM4, OMD, OPTC, OTOA, OTOG, OTOL1, P3H1, PLA2G7, PLAT, PLOD3, PODN, PODNL1, PON1
6. PON3, POSTN, PRELP, PRSS1, PRSS2, PRSS36, PRSS8, PXDN, RBP3, RELN, RPTN, RTBDN, SBSPON, SERPINA5, SERPINB2, SERPINB5, SERPINC1, SERPINE2, SFTPA1, SFTPA2, SFTPB, SFTPC, SFTPD, SMOC1, SMOC2, SNED1, SNORC, SOD3, SOST, SPARC, SPARCL1, SPOCK1, SPOCK2, SPOCK3, SPON1, SPON2, SPRR2A, SPX, SRGN, SSPOP, TECTA, TECTB, TFF3, TGFA, TGFB1, TGFB2, TGFB3, TGFBI, TGFBR3, TGM2
7. THBS1, THBS4, THSD4, TIMP3, TINAG, TNC, TNN, TNR, TNXB, UCMA, VCAN, VIT, VTN, VWA1, VWC2, VWF, WNT1, WNT10A, WNT10B, WNT11, WNT16, WNT2, WNT2B, WNT3, WNT3A, WNT4, WNT5A, WNT5B, WNT6, WNT7A, WNT7B, WNT8A, WNT8B, WNT9A, WNT9B, ZG16, ZPLD1